ACKR4
Class: G protein-coupled receptor
Family: Chemokine receptors
Genes: human ACKR4; mouse Ackr4; rat Ackr4

Ligands:
- Endogenous: CCL19 [CCL19] (agonist; pEC50 8.5-9.1; human; PMID 23341447)
- Endogenous: CCL19 [CCL19] (agonist; pKi 8.4; human; PMID 23341447)
- Endogenous: CCL21 [CCL21] (agonist; pEC50 7.9-8.5; human; PMID 23341447)
- Endogenous: CCL21 [CCL21] (agonist; pKi 6.9; human; PMID 23341447)
- Endogenous: CCL25 [CCL25] (agonist; pEC50 7.9-8.3; human; PMID 23341447)
- Endogenous: CCL25 [CCL25] (agonist; pKi 7.6; human; PMID 23341447)